tunicamycin biosynthesis (MetaCyc pathway; reactions matched in BKMS-react)

1. UTP + H2O = UMP + diphosphate
   enzyme: phosphodiesterase I (EC 3.1.4.1) [Homo sapiens ENPP1, ENPP3, FAN1; Mus musculus Enpp1, Enpp3, Fan1; Saccharomyces cerevisiae S288C NPP1, NPP2; Arabidopsis thaliana FAN1];  (EC 3.6.1); dUTP diphosphatase (EC 3.6.1.23) [Homo sapiens DUT; Mus musculus Dut; Saccharomyces cerevisiae S288C DUT1; Escherichia coli K-12 dut, nudI; Arabidopsis thaliana DUT; Bacillus subtilis subsp. subtilis str. 168 yncF, yosS]; (d)CTP diphosphatase (EC 3.6.1.65) [Escherichia coli K-12 nudG]; ATP diphosphatase (EC 3.6.1.8) [Escherichia coli K-12 mazG]; nucleotide diphosphatase (EC 3.6.1.9) [Homo sapiens ASMTL, ENPP1, ENPP3, NUDT15; Mus musculus Enpp1, Enpp3, Nudt15; Saccharomyces cerevisiae S288C NPP1, NPP2, YOR111W; Escherichia coli K-12 yhdE, nudI; Bacillus subtilis subsp. subtilis str. 168 maf]
   note: natural substrates
   ids: KEGG R00662; MetaCyc RXN-14139; SABIO-RK 202; BRENDA BS139757
2. uridine 5'-phosphate + H2O = uridine + phosphate
   enzyme:  (EC 3.1.3); alkaline phosphatase (EC 3.1.3.1) [Homo sapiens ALPP, ALPI, ALPG, ALPL; Mus musculus Iap, Alpg, Alpl; Saccharomyces cerevisiae S288C PHO8; Escherichia coli K-12 phoA; Bacillus subtilis subsp. subtilis str. 168 phoB, phoA, phoD]; acid phosphatase (EC 3.1.3.2) [Homo sapiens ACP7, ACP5, ACP1, ACP2, ACP3; Mus musculus Acp7, Acp5, Acp1, Acp2, Acp3; Saccharomyces cerevisiae S288C PHO3, PHO5, PHO11, PHO12, DIA3, LTP1; Escherichia coli K-12 aphA; Arabidopsis thaliana PAP10, PAP11, PAP12, PAP13, PAP15, PAP17, PAP18, PAP19, PAP20, PAP21, PAP22, PAP23]; inositol-phosphate phosphatase (EC 3.1.3.25) [Homo sapiens IMPA1, IMPA2; Mus musculus Impa1, Impa2; Saccharomyces cerevisiae S288C INM1, INM2; Escherichia coli K-12 suhB; Arabidopsis thaliana HISN7, IMPL1, VTC4; Bacillus subtilis subsp. subtilis str. 168 suhB]; 5'-nucleotidase (EC 3.1.3.5) [Homo sapiens NT5C1A, NT5C1B, NT5C3A, NT5C3B, NT5C2, NT5E, ACP3; Mus musculus Nt5c1a, Nt5c1b, Nt5c3a, Nt5c3b, Nt5c2, Nt5e, Acp3; Saccharomyces cerevisiae S288C SMN1; Escherichia coli K-12 nagD, surE, ushA, yjjG, yrfG; Bacillus subtilis subsp. subtilis str. 168 yfkN, suhB, yutF]; 5'-deoxynucleotidase (EC 3.1.3.89) [Homo sapiens NT5C1A, NT5E, HDDC2; Mus musculus Nt5c1a, Nt5e, Hddc2; Saccharomyces cerevisiae S288C YBR242W, YGK1; Escherichia coli K-12 yfbR]; 7-methylguanosine nucleotidase (EC 3.1.3.91) [Homo sapiens NT5C3A, NT5C3B, NT5E; Mus musculus Nt5c3a, Nt5c3b, Nt5e; Saccharomyces cerevisiae S288C SMN1]; 2',3'-cyclic-nucleotide 2'-phosphodiesterase (EC 3.1.4.16) [Escherichia coli K-12 cpdB; Bacillus subtilis subsp. subtilis str. 168 yfkN, ymdB]; nucleotide diphosphatase (EC 3.6.1.9) [Homo sapiens ASMTL, ENPP1, ENPP3, NUDT15; Mus musculus Enpp1, Enpp3, Nudt15; Saccharomyces cerevisiae S288C NPP1, NPP2, YOR111W; Escherichia coli K-12 yhdE, nudI; Bacillus subtilis subsp. subtilis str. 168 maf]
   note: natural substrates
   ids: KEGG R00963; MetaCyc RXN-14025; SABIO-RK 210; BRENDA BS382924
3. UDP-N-acetyl-alpha-D-glucosamine = UDP-6-deoxy-5,6-ene-N-acetyl-D-glucosamine + H2O
   enzyme:  (EC 4.2.1.M11)
   note: natural substrates
   ids: MetaCyc RXN-18068
4. UDP-N-acetyl-alpha-D-glucosamine + N-acetyl-tunicaminyl-uracil = N-acetyl-D-glucosaminyl-N-acetyl-tunicaminyl-uracil + UDP + H+
   enzyme:  (EC 2.4.1.M16)
   note: natural substrates
   ids: MetaCyc RXN-18072
5. acyl-[acyl-carrier protein] + N-acetyl-D-glucosaminyl-tunicaminyl-uracil = tunicamycin + soluble [acyl-carrier protein] + H+
   enzyme:  (EC 2.3.1.M33)
   note: natural substrates, generic, protein
   ids: MetaCyc RXN-18074
6. uridine + UDP-N-acetylgalactosamine-5,6-ene = UDP-N-acetyl-tunicaminyl-uracil
   enzyme:  (EC 4.1.99.M2)
   note: natural substrates
   ids: MetaCyc RXN-18070
7. UDP-6-deoxy-5,6-ene-N-acetyl-D-glucosamine = UDP-N-acetylgalactosamine-5,6-ene
   enzyme:  (EC 5.1.3.M3)
   note: natural substrates
   ids: MetaCyc RXN-18069
8. N-acetyl-D-glucosaminyl-N-acetyl-tunicaminyl-uracil + H2O = N-acetyl-D-glucosaminyl-tunicaminyl-uracil + acetate
   enzyme:  (EC 3.5.1.M4)
   note: natural substrates
   ids: MetaCyc RXN-18073
9. UDP-N-acetyl-tunicaminyl-uracil + H2O = N-acetyl-tunicaminyl-uracil + UDP + H+
   enzyme:  (EC 3.6.1.M1)
   note: natural substrates
   ids: MetaCyc RXN-18071
Gene names in square brackets are Swiss-Prot proteins with that EC number.